Garem1 mouse PMID:36084556
Organism: Mus musculus
Type: Gene Ontology causal activity model

Activities:
1. activity of Garem1 [mutant phenotype: PMID 36084556]
   is causally upstream of or within multicellular organism growth [mutant phenotype: PMID 36084556]
2. activity of Garem1 [sequence similarity: PMID 36084556]
   is causally upstream of or within positive regulation of ERK1 and ERK2 cascade [mutant phenotype: PMID 36084556]
3. activity of Garem1 [sequence similarity: PMID 36084556]
   is causally upstream of or within response to epidermal growth factor [sequence similarity: PMID 36084556]
4. activity of Garem1 [sequence similarity: PMID 36084556]
   is causally upstream of or within negative regulation of protein kinase activity by regulation of protein phosphorylation [sequence similarity: PMID 36084556]
5. activity of Garem1 [sequence similarity: PMID 36084556]
   is causally upstream of or within protein phosphorylation [sequence similarity: PMID 36084556]
6. activity of Garem1 [sequence similarity: PMID 36084556]
   is causally upstream of or within cell population proliferation [sequence similarity: PMID 36084556]

Gene products: Garem1